Results of PPI network analyis
Screening candidate microRNA-mRNA regulatory pairs for predicting the response to chemoradiotherapy in rectal cancer by a bioinformatics approach. Qiliang Peng, et al. Sci Rep. 2017;7:11312. PMC5595906, F4

Results of PPI network analyis. (A) The sub-network reconstructed with the selected hub nodes and their first neighbour genes. (B–D) The top three significant modules from the PPI network. (E–G) KEGG pathway enrichment analysis for the mRNAs of the top three significant modules.

Candidate Homo sapiens genes, from OCR of the figure and alias matching: SMARCA2, EEF1A1, ACTA2, SMARCA4, ELP4, PSMA6, TPT1, RBM14, HNF4A, RBMX, MAX, SET, RGS12, MRPL14, TSPYL2, NRP1, HMGCR, RBM4, GNB2, GLI3, PEX1, ADD1, URM1, RPL23A, MRPS7, ALPL, TFCP2, PPP4C, ATF3, BUB3, VIM, NFYA, CHD3, HNRNPC, FUS, NR2F2, HELLS, MYB, PCNA, CCNT2, DACH1, YY1, MAPK9, SATB2, BCOR, TMPO, BAG3, CBX4, CDK4, TFDP1, USP19, BCAM, MAP3K1, TFAP2B, CCNC, RNF10, WBP11, PLK1, MAPK3, DCX, BAX, AKAP11, BCL2L1, ATXN1, SSU72, NOS1, MAT2B, SON, EHMT2, SNRPB, SF3A3, LSM6, PSMA1, PSMC6, PRPF31, PRPF3, PSMD7, UCHL5, TAF9, TBPL1
